Pathway: gluconeogenesis
Organism: Halobacterium salinarum (strain ATCC 700922 / JCM 11081 / NRC-1) (Halobacterium halobium)

Class: Carbohydrate biosynthesis

Member: Fructose-1,6-bisphosphatase class 1, gene fbp (VNG_0684G), UniProt Q9HRI1, EC 3.1.3.11
  beta-D-fructose 1,6-bisphosphate + H2O = beta-D-fructose 6-phosphate + phosphate [RHEA:11064]
  Cofactors: Mg(2+)
  Location: Cytoplasm
  Evidence for the pathway: by sequence model
Member: Probable glucose-6-phosphate isomerase, gene pgi (VNG_1992G), UniProt Q9HNQ6, EC 5.3.1.9
  alpha-D-glucose 6-phosphate = beta-D-fructose 6-phosphate [RHEA:11816]
  Location: Cytoplasm
  Evidence for the pathway: by sequence model
Member: Triosephosphate isomerase, gene tpiA (VNG_1027G), UniProt Q9HQS4, EC 5.3.1.1
  D-glyceraldehyde 3-phosphate = dihydroxyacetone phosphate [RHEA:18585]
  Location: Cytoplasm
  Evidence for the pathway: by sequence model
